ORC1 (Homo sapiens): relations recorded in PhosphoSitePlus

ORC1 has its phosphorylation controlled by CDK2 [PMID 11931757, 19276368, 19413330, 20068231, 21406692, 21983960 and 10 more].